Pathway: lipoprotein biosynthesis (diacylglyceryl transfer)
Organism: Legionella pneumophila subsp. pneumophila (strain Philadelphia 1 / ATCC 33152 / DSM 7513)

Class: Protein modification

Member: Phosphatidylglycerol--prolipoprotein diacylglyceryl transferase, gene lgt (lpg2869), UniProt Q5ZRL2, EC 2.5.1.145
  L-cysteinyl-[prolipoprotein] + a 1,2-diacyl-sn-glycero-3-phospho-(1'-sn-glycerol) = an S-1,2-diacyl-sn-glyceryl-L-cysteinyl-[prolipoprotein] + sn-glycerol 1-phosphate + H(+) [RHEA:56712]
  Location: Cell inner membrane; Multi-pass membrane protein
  Evidence for the pathway: by sequence model
